Reaction: H+ + NADPH + O2 + Retinoate <-> H2O + NADP+ + 3-Hydroxyretinoic acid (SABIO-RK)

Homo sapiens: With NADH or NADPH as one donor, and incorporation of one atom of oxygen (EC 1.14.13), CYP26A1 (O43174). Source: Expression and functional characterization of cytochrome P450 26A1, a retinoic acid hydroxylase (PMID 18992717).
  Retinoate + NADPH + O2 + H+ => H2O + 3-Hydroxyretinoic acid + NADP+; tissue HEK-293 cell; rate law Michaelis-Menten; recombinant; pH 7.4, 37 °C; concentration(NADPH) 0.001 M, concentration(unknown compound) 5e-09 M, Vmax 0.01833 ± 0.001667 mol s^-1 mol^-1, concentration(Retinoate) 0 to 5e-07 M, Km(Retinoate) 2.21e-08 ± 6.2e-09 M